MNXR198028: (2E,6E)-farnesyl-diphosphate:isopentenyl-diphosphate farnesyltranstransferase (adding 4 isopentenyl units)

Reaction: 4 diphosphate (MNXM11) + all-trans-heptaprenyl diphosphate (MNXM731634) = (2E,6E)-farnesyl diphosphate (MNXM1363833) + 4 isopentenyl diphosphate (MNXM83)
Mass and charge balanced.
Compounds:
- diphosphate (MNXM11; chebi:33019), HO7P2, charge -3, SMILES [H]OP(=O)([O-])OP(=O)([O-])[O-]
- all-trans-heptaprenyl diphosphate (MNXM731634; chebi:58206), C35H57O7P2, charge -3, SMILES CC(C)=CCC/C(C)=C/CC/C(C)=C/CC/C(C)=C/CC/C(C)=C/CC/C(C)=C/CC/C(C)=C/COP(=O)([O-])OP(=O)([O-])[O-]
- (2E,6E)-farnesyl diphosphate (MNXM1363833; chebi:175763), C15H25O7P2, charge -3, SMILES CC(C)=CCC/C(C)=C/CC/C(C)=C/COP(=O)([O-])OP(=O)([O-])[O-]
- isopentenyl diphosphate (MNXM83; chebi:128769), C5H9O7P2, charge -3, SMILES C=C(C)CCOP(=O)([O-])OP(=O)([O-])[O-]
EC numbers: 2.5.1.30 (heptaprenyl diphosphate synthase)

The same reaction in each source database:
- KEGG R09247 ((2E,6E)-farnesyl-diphosphate:isopentenyl-diphosphate farnesyltranstransferase (adding 4 isopentenyl units)): trans,trans-Farnesyl diphosphate + 4 Isopentenyl diphosphate <=> all-trans-Heptaprenyl diphosphate + 4 Diphosphate
- MetaCyc TRANS-HEXAPRENYLTRANSTRANSFERASE-RXN: (2E,6E)-farnesyl diphosphate + 4 3-methylbut-3-en-1-yl diphosphate => all-trans-heptaprenyl diphosphate + 4 diphosphate
- Rhea 27794: 4 isopentenyl diphosphate + (2E,6E)-farnesyl diphosphate = all-trans-heptaprenyl diphosphate + 4 diphosphate
- ModelSEED rxn16108 ((2E,6E)-farnesyl-diphosphate:isopentenyl-diphosphate farnesyltranstransferase (adding 4 isopentenyl units); HepPP synthase; HepPS; R09247; all-trans-heptaprenyl-diphosphate synthase; heptaprenyl diphosphate synthase; heptaprenyl pyrophosphate synthase; heptaprenyl pyrophosphate synthetase; heptaprenylpyrophosphate synthetase; trans-hexaprenyltranstransferase): 4 Isopentenyldiphosphate + Farnesyldiphosphate = 4 PPi + 4 H+ + all-trans-Heptaprenyl diphosphate
- ModelSEED rxn29018 (HepPP synthase; (2E,6E)-farnesyl-diphosphate:isopentenyl-diphosphate farnesyltranstransferase (adding 4 isopentenyl units); HepPS; TRANS-HEXAPRENYLTRANSTRANSFERASE-RXN.d; all-trans-heptaprenyl-diphosphate synthase; heptaprenyl diphosphate synthase; heptaprenyl pyrophosphate synthase; heptaprenyl pyrophosphate synthetase; heptaprenylpyrophosphate synthetase; trans-hexaprenyltranstransferase): 4 Isopentenyldiphosphate + Farnesyldiphosphate = 4 PPi + 4 H+ + all-trans-Heptaprenyl diphosphate
- ModelSEED rxn29019 (HepPP synthase; (2E,6E)-farnesyl-diphosphate:isopentenyl-diphosphate farnesyltranstransferase (adding 4 isopentenyl units); HepPS; TRANS-HEXAPRENYLTRANSTRANSFERASE-RXN.r; all-trans-heptaprenyl-diphosphate synthase; heptaprenyl diphosphate synthase; heptaprenyl pyrophosphate synthase; heptaprenyl pyrophosphate synthetase; heptaprenylpyrophosphate synthetase; trans-hexaprenyltranstransferase): 4 Isopentenyldiphosphate + Farnesyldiphosphate = 4 PPi + 4 H+ + all-trans-Heptaprenyl diphosphate
